PGRMC1
Organism: Homo sapiens
Protein name: Membrane-associated progesterone receptor component 1

Ligands in cell-cell communication lists:
1. GZMB (Granzyme B): listed by LRdb, OmniPath ligrecextra, Ramilowski 2015, iTALK; putative